# PRP19-CDC5L
Type: complex
Organism: Homo sapiens
Identifier: SIGNOR-C534
Members: PLRG1, BCAS2, HSPA8, CTNNBL1, CDC5L, CWC15, PRPF19

Curated causal relations that act on it:
1. BCAS2 (Pre-mRNA-splicing factor SPF27) is a component of PRP19-CDC5L (complex).
  Evidence (PMID 20176811; Homo sapiens, HeLa cell): In this study, we affinity purified the human Prp19/CDC5L complex from HeLa cell lines stably expressing FLAG-AD002 or FLAG-SPF27 and determined its molecular architecture and EM structure. To learn more about the spatial organization of the human Prp19 (hPrp19)/CDC5L complex, which is comprised of hPrp19, CDC5L, PRL1, AD002, SPF27, CTNNBL1, and HSP73, we purified native hPrp19/CDC5L complexes from HeLa cells stably expressing FLAG-tagged AD002 or SPF27.
2. CDC5L (Cell division cycle 5-like protein) is a component of PRP19-CDC5L (complex).
  Evidence (PMID 20176811; Homo sapiens, HeLa cell): In this study, we affinity purified the human Prp19/CDC5L complex from HeLa cell lines stably expressing FLAG-AD002 or FLAG-SPF27 and determined its molecular architecture and EM structure. To learn more about the spatial organization of the human Prp19 (hPrp19)/CDC5L complex, which is comprised of hPrp19, CDC5L, PRL1, AD002, SPF27, CTNNBL1, and HSP73, we purified native hPrp19/CDC5L complexes from HeLa cells stably expressing FLAG-tagged AD002 or SPF27.
3. CTNNBL1 (Beta-catenin-like protein 1) is a component of PRP19-CDC5L (complex).
  Evidence (PMID 20176811; Homo sapiens, HeLa cell): In this study, we affinity purified the human Prp19/CDC5L complex from HeLa cell lines stably expressing FLAG-AD002 or FLAG-SPF27 and determined its molecular architecture and EM structure. To learn more about the spatial organization of the human Prp19 (hPrp19)/CDC5L complex, which is comprised of hPrp19, CDC5L, PRL1, AD002, SPF27, CTNNBL1, and HSP73, we purified native hPrp19/CDC5L complexes from HeLa cells stably expressing FLAG-tagged AD002 or SPF27.
4. CWC15 (Spliceosome-associated protein CWC15 homolog) is a component of PRP19-CDC5L (complex).
  Evidence (PMID 20176811; Homo sapiens, HeLa cell): In this study, we affinity purified the human Prp19/CDC5L complex from HeLa cell lines stably expressing FLAG-AD002 or FLAG-SPF27 and determined its molecular architecture and EM structure. To learn more about the spatial organization of the human Prp19 (hPrp19)/CDC5L complex, which is comprised of hPrp19, CDC5L, PRL1, AD002, SPF27, CTNNBL1, and HSP73, we purified native hPrp19/CDC5L complexes from HeLa cells stably expressing FLAG-tagged AD002 or SPF27.
5. HSPA8 (Heat shock cognate 71 kDa protein) is a component of PRP19-CDC5L (complex).
  Evidence (PMID 20176811; Homo sapiens, HeLa cell): In this study, we affinity purified the human Prp19/CDC5L complex from HeLa cell lines stably expressing FLAG-AD002 or FLAG-SPF27 and determined its molecular architecture and EM structure. To learn more about the spatial organization of the human Prp19 (hPrp19)/CDC5L complex, which is comprised of hPrp19, CDC5L, PRL1, AD002, SPF27, CTNNBL1, and HSP73, we purified native hPrp19/CDC5L complexes from HeLa cells stably expressing FLAG-tagged AD002 or SPF27.
6. PLRG1 (Pleiotropic regulator 1) is a component of PRP19-CDC5L (complex).
  Evidence (PMID 20176811; Homo sapiens, HeLa cell): In this study, we affinity purified the human Prp19/CDC5L complex from HeLa cell lines stably expressing FLAG-AD002 or FLAG-SPF27 and determined its molecular architecture and EM structure. To learn more about the spatial organization of the human Prp19 (hPrp19)/CDC5L complex, which is comprised of hPrp19, CDC5L, PRL1, AD002, SPF27, CTNNBL1, and HSP73, we purified native hPrp19/CDC5L complexes from HeLa cells stably expressing FLAG-tagged AD002 or SPF27.
7. PRPF19 (Pre-mRNA-processing factor 19) is a component of PRP19-CDC5L (complex).
  Evidence (PMID 20176811; Homo sapiens, HeLa cell): In this study, we affinity purified the human Prp19/CDC5L complex from HeLa cell lines stably expressing FLAG-AD002 or FLAG-SPF27 and determined its molecular architecture and EM structure. To learn more about the spatial organization of the human Prp19 (hPrp19)/CDC5L complex, which is comprised of hPrp19, CDC5L, PRL1, AD002, SPF27, CTNNBL1, and HSP73, we purified native hPrp19/CDC5L complexes from HeLa cells stably expressing FLAG-tagged AD002 or SPF27.